Regulon: SahR regulon
Species: Rhizobium sp. NGR234
Database: RegPrecise 3
Biological process: Methionine metabolism
Effector: S-adenosylhomocysteine
Regulator family: ArsR
Regulator locus tag: NGR_c21320
Regulog: SahR - Rhizobiales
Regulator type: Transcription factor
Regulation mode: repressor
Size: 6 genes in 5 operons
Method: comparative genomics reconstruction; positions are relative to the first gene's start codon

Regulated operons:
- sahR-metF. Site: ACATAAACATATCTTTATGT at -37 (score 6.8). Genes: sahR (NGR_c21320): Transcriptional regulator of methionine metabolism, ArsR family; metF (NGR_c21310): 5,10-methylenetetrahydrofolate reductase (EC 1.5.1.20).
- ahcY. Site: ATATAAAGACCTCTTTATAT at -97 (score 6.1). Genes: ahcY (NGR_c33880): Adenosylhomocysteinase (EC 3.3.1.1).
- metK. Site: ATATAAAGATATATTTATGT at -93 (score 6.6). Genes: metK (NGR_c00480): S-adenosylmethionine synthetase (EC 2.5.1.6).
- bhmT. Site: ACATAAAGATATGTTTATAT at -10 (score 6.9). Genes: bhmT (NGR_c18290): Betaine--homocysteine S-methyltransferase (EC 2.1.1.5).
- metH. Site: ACATAAAGATATCTTTATGT at -67 (score 6.9). Genes: metH (NGR_c30540): 5-methyltetrahydrofolate--homocysteine methyltransferase (EC 2.1.1.13).
